Transcription factor: Ddx54 (DEAD box helicase 54)
Species: Mus musculus
Database: TRRUST v2
Content: regulatory links found by sentence-based text mining and checked by hand

Activated targets (1):
- Mbp (myelin basic protein): PMID 23239230
